OpuC ABC transporter, permease protein, OpuCB (opuCB, PA3890)

Organism: Pseudomonas aeruginosa PAO1
Location: Cytoplasmic Membrane
General function: transport, glycine betaine transport, cellular hyperosmotic salinity response, amino-acid betaine transport
Specific function: carnitine transmembrane transporter activity